Relations of Homo sapiens LRRC26 in Comparative Toxicogenomics Database, through Pathway Commons
Gene-to-gene relations here were derived automatically, often by joining two papers through a shared chemical. They need not mean that one gene acts on the other.

LRRC26 has its expression controlled by TGFB1 [PMID 30165855].
LRRC26 is affected by 17beta-estradiol [PMID 30165855]; 5-aza-2'-deoxycytidine [PMID 23300844]; Arsenic [PMID 36861143]; Resveratrol [PMID 23557933]; benzo[a]pyrene [PMID 27901495]; cisplatin [PMID 23300844]; cyclosporin A [PMID 27989131]; temozolomide [PMID 31758290]; valproic acid [PMID 29154799]; zoledronic acid [PMID 24714768].